Pathway figure: Traumatic brain injury induces long-lasting changes in immune and regenerative signaling
Paper: Traumatic brain injury induces long-lasting changes in immune and regenerative signaling. Deborah R. Boone, et al. PLoS One. 2019;14(4):e0214741. PMC6447179, F7
Text mining of the figure suggests these Homo sapiens genes: C1QB, C3AR1, C2, C3, C1S, ITGB2, C1R, C1QC, C1QA, CR1L, C4BPA, C4BPB, C5AR1, CFD, SERPING1, C6, C8G
Text mining of the figure suggests these Mus musculus genes: C1qb, C3ar1, C2, C3, Itgb2, C1qc, C1qa, Cr1l, C5ar1, Cfd, Serping1, C6, C8g

Caption: Complement genes are persistently dysregulated up to six months post-TBI (A). Ingenuity Pathway Analysis (IPA) Path designer graphics integrates contextual information and biological insights from IPA’s knowledge base to depict a coordinated dysregulation of complement genes at 24 hours post-TBI (B).
